Pathway figure: Summary of the main classes of immunoglobulin like receptors and CLRs recognizing small molecules and their immunological response
Paper: Small molecules as ligands in the tuning of immune regulatory receptors. Laura Fioretto, et al. Front Immunol. 2025;16(NA). PMC12426008, F1

Caption: (a) Summary of the main classes of immunoglobulin like receptors and CLRs recognizing small molecules and their immunological response. Receptors are represented based on their biological ability to induce inflammatory or anti-inflammatory responses. For TREM-1 and TREM-2 the evaluation is more complex. Both TREM-2 can sustain the cell energetic by the activation of mTOR pathway. (Created with online software BioRender.com); (b) Small ligands and ligands structural motifs of immunoglobulin-like and C-type lectin receptors
